An enzyme class
Reactions measured:
- H2O + Trehalose 6-phosphate <-> D-Glucose 6-phosphate + D-Glucose
- H2O + Maltose 6'-phosphate <-> D-Glucose 6-phosphate + D-Glucose
- H2O + 3,4-Dinitrophenyl 6-phospho-alpha-D-glucoside <-> alpha-D-Glucose 6-phosphate + 3,4-Dinitrophenol
- H2O + 4-Nitrophenyl 6-phospho-alpha-D-glucoside <-> alpha-D-Glucose 6-phosphate + p-Nitrophenol
- H2O + Phenyl 6-phospho-alpha-D-glucoside <-> alpha-D-Glucose 6-phosphate + Phenol
- H2O + Methyl 6-phospho-alpha-D-glucoside <-> alpha-D-Glucose 6-phosphate + Methanol
- H2O + 2,4-Dinitrophenyl 6-phospho-beta-D-glucoside <-> beta-D-Glucose 6-phosphate + 2,4-Dinitrophenol
- H2O + 2,5-Dinitrophenyl 6-phospho-beta-D-glucoside <-> beta-D-Glucose 6-phosphate + 2,5-Dinitrophenol
- H2O + 3,4-Dinitrophenyl 6-phospho-beta-D-glucoside <-> beta-D-Glucose 6-phosphate + 3,4-Dinitrophenol
- H2O + 4-Chloro-2-Nitrophenyl 6-phospho-beta-D-glucoside <-> beta-D-Glucose 6-phosphate + 4-Chloro-2-nitrophenol
- H2O + 4-Nitrophenyl beta-D-glucopyranoside 6-phosphate <-> beta-D-Glucose 6-phosphate + p-Nitrophenol
- H2O + 2-Nitrophenyl 6-phospho-beta-D-glucoside <-> beta-D-Glucose 6-phosphate + o-Nitrophenol
- H2O + 3,5-Dichlorophenyl 6-phospho-beta-D-glucoside <-> beta-D-Glucose 6-phosphate + 3,5-Dichlorophenol
- H2O + 3-Nitrophenyl 6-phospho-beta-D-glucoside <-> beta-D-Glucose 6-phosphate + 3-Nitrophenol
- H2O + 4-Cyanophenyl 6-phospho-beta-D-glucoside <-> beta-D-Glucose 6-phosphate + 4-Cyanophenol
- H2O + Phenyl 6-phospho-beta-D-glucoside <-> beta-D-Glucose 6-phosphate + Phenol
- H2O + Trehalulose 6'-phosphate <-> alpha-D-Glucose 6-phosphate + D-Fructose
- H2O + Turanose 6'-phosphate <-> alpha-D-Glucose 6-phosphate + D-Fructose
- H2O + Maltulose 6'-phosphate <-> alpha-D-Glucose 6-phosphate + D-Fructose
- H2O + Leucrose 6'-phosphate <-> alpha-D-Glucose 6-phosphate + D-Fructose
- H2O + Palatinose 6'-phosphate <-> alpha-D-Glucose 6-phosphate + D-Fructose
- H2O + Isomaltose 6'-phosphate <-> alpha-D-Glucose 6-phosphate + D-Glucose
- H2O + Maltitol 6-phosphate <-> alpha-D-Glucose 6-phosphate + D-Sorbitol

EC 3.2.1.122, maltose-6'-phosphate glucosidase (SABIO-RK enzyme)
Other names: maltose-6'-phosphate 6-phosphoglucohydrolase; phospho-alpha-glucosidase
Class: Hydrolases > Glycosidases > Hydrolysing O-glycosyl compounds